Reaction: 3,5-Dichlorophenyl-alpha-D-glucopyranoside <-> 1,5-Anhydro-D-fructose + 3,5-Dichlorophenol (SABIO-RK)
MetaNetX Reaction: MNXR133536

Gracilariopsis sp.: exo-(1->4)-alpha-D-glucan lyase (EC 4.2.2.13). Source: Detailed dissection of a new mechanism for glycoside cleavage: alpha-1,4-glucan lyase (PMID 14596624).
  3,5-Dichlorophenyl-alpha-D-glucopyranoside => 3,5-Dichlorophenol + 1,5-Anhydro-D-fructose; rate law Michaelis-Menten; pH 6, 30 °C; concentration(3,5-Dichlorophenyl-alpha-D-glucopyranoside) 0.001 to 0.009 M, kcat/Km(3,5-Dichlorophenyl-alpha-D-glucopyranoside) 480 M^-1 s^-1, Km(3,5-Dichlorophenyl-alpha-D-glucopyranoside) 0.0031 M, pKa 8.19, kcat 1.5 s^-1